Fatty acid metabolism in Corynebacterium striatum
Subsystem of iCstr1197FB23 (BioModels MODEL2304270003), a genome-scale metabolic model of Corynebacterium striatum. It holds 20 reactions and 11 genes.

1. Acetyl-CoA C-acetyltransferase (ACACT1r), EC 2.3.1.9
   2 Acetyl-CoA <=> Acetoacetyl-CoA + CoA  (default)
   Genes: I6J27_13075 or I6J27_03700

2. 3-hydroxyacyl-CoA dehydrogenase (acetoacetyl-CoA) (HACD1), EC 1.1.1.35
   Acetoacetyl-CoA + H+ + NADH <=> (S)-3-Hydroxybutanoyl-CoA + NAD+  (default)
   Genes: I6J27_03690

3. 3-hydroxyacyl-CoA dehydratase (3-hydroxybutanoyl-CoA) (ECOAH1), EC 4.2.1.150, 4.2.1.17, 4.2.1.55
   (S)-3-Hydroxybutanoyl-CoA <=> Crotonoyl-CoA + H2O  (default)
   Genes: I6J27_03695 or I6J27_03705

4. 3-hydroxyacyl-CoA dehydrogenase (acetoacetyl-CoA) (HACD1i), EC 1.1.1.35
   (S)-3-Hydroxybutanoyl-CoA + NAD+ => Acetoacetyl-CoA + H+ + NADH  (default)
   Genes: I6J27_03690

5. Acetyl-CoA carboxylase (ACCOAC), EC 6.4.1.2
   Acetyl-CoA + ATP + Bicarbonate => ADP + H+ + Malonyl CoA + Phosphate  (default)
   Genes: I6J27_13050 or I6J27_13290

6. Acyl-CoA dehydrogenase (butanoyl-CoA) (ACOAD1f), EC 1.3.3.6, 1.3.8.1, 1.3.8.7, 1.3.99.-, 1.3.99.3
   Butanoyl-CoA + FAD => Crotonoyl-CoA + FADH2 + 2 H+  (default)

7. 3-hydroxyacyl-CoA dehydrogenase (3-oxohexanoyl-CoA) (HACD2), EC 1.1.1.211, 1.1.1.35
   3-Oxohexanoyl-CoA + H+ + NADH <=> (S)-3-Hydroxyhexanoyl-CoA + NAD+  (default)
   Genes: I6J27_13080 or I6J27_03690

8. 3-hydroxyacyl-CoA dehydratase (3-hydroxyhexanoyl-CoA) (ECOAH2), EC 4.2.1.17, 4.2.1.74
   (S)-3-Hydroxyhexanoyl-CoA <=> H2O + Trans-Hex-2-enoyl-CoA  (default)
   Genes: I6J27_03695 or I6J27_03705

9. 3-hydroxyacyl-CoA dehydrogenase (3-oxooctanoyl-CoA) (HACD3), EC 1.1.1.211, 1.1.1.35
   3-Oxooctanoyl-CoA + H+ + NADH <=> (S)-3-Hydroxyoctanoyl-CoA + NAD+  (default)
   Genes: I6J27_13080 or I6J27_03690

10. 3-hydroxyacyl-CoA dehydratase (3-hydroxyoctanoyl-CoA) (ECOAH3), EC 4.2.1.17, 4.2.1.74
   (S)-3-Hydroxyoctanoyl-CoA <=> H2O + Trans-Oct-2-enoyl-CoA  (default)
   Genes: I6J27_03695 or I6J27_03705

11. 3-hydroxyacyl-CoA dehydrogenase (3-oxodecanoyl-CoA) (HACD4), EC 1.1.1.211, 1.1.1.35
   3-Oxodecanoyl-CoA + H+ + NADH <=> (S)-3-Hydroxydecanoyl-CoA + NAD+  (default)
   Genes: I6J27_13080 or I6J27_03690

12. 3-hydroxyacyl-CoA dehydratase (3-hydroxydecanoyl-CoA) (ECOAH4), EC 4.2.1.17, 4.2.1.74
   (S)-3-Hydroxydecanoyl-CoA <=> Trans-Dec-2-enoyl-CoA + H2O  (default)
   Genes: I6J27_03695 or I6J27_03705

13. 3-hydroxyacyl-CoA dehydrogenase (3-oxododecanoyl-CoA) (HACD5), EC 1.1.1.211, 1.1.1.35
   3-Oxododecanoyl-CoA + H+ + NADH <=> (S)-3-Hydroxydodecanoyl-CoA + NAD+  (default)
   Genes: I6J27_13080 or I6J27_03690

14. 3-hydroxyacyl-CoA dehydratase (3-hydroxydodecanoyl-CoA) (ECOAH5), EC 4.2.1.17, 4.2.1.74
   (S)-3-Hydroxydodecanoyl-CoA <=> Trans-Dodec-2-enoyl-CoA + H2O  (default)
   Genes: I6J27_03695 or I6J27_03705

15. 3-hydroxyacyl-CoA dehydrogenase (3-oxotetradecanoyl-CoA) (HACD6), EC 1.1.1.211, 1.1.1.35
   3-Oxotetradecanoyl-CoA + H+ + NADH <=> (S)-3-Hydroxytetradecanoyl-CoA + NAD+  (default)
   Genes: I6J27_13080 or I6J27_03690

16. 3-hydroxyacyl-CoA dehydratase (3-hydroxytetradecanoyl-CoA) (ECOAH6), EC 4.2.1.17, 4.2.1.74
   (S)-3-Hydroxytetradecanoyl-CoA <=> H2O + Trans-Tetradec-2-enoyl-CoA  (default)
   Genes: I6J27_03695 or I6J27_03705

17. 3-hydroxyacyl-CoA dehydrogenase (3-oxohexadecanoyl-CoA) (HACD7), EC 1.1.1.211, 1.1.1.35
   3-Oxohexadecanoyl-CoA + H+ + NADH <=> (S)-3-Hydroxyhexadecanoyl-CoA + NAD+  (default)
   Genes: I6J27_13080 or I6J27_03690

18. 3-hydroxyacyl-CoA dehydratase (3-hydroxyhexadecanoyl-CoA) (ECOAH7), EC 4.2.1.17, 4.2.1.74
   (S)-3-Hydroxyhexadecanoyl-CoA <=> H2O + Trans-Hexadec-2-enoyl-CoA  (default)
   Genes: I6J27_03695 or I6J27_03705

19. Fatty-acid-CoA thioesterase (hexadecanoate) (FACOAE160), EC 3.1.2.2, 3.1.2.22
   H2O + Palmitoyl-CoA (n-C16:0CoA) => CoA + H+ + Hexadecanoate (n-C16:0)  (default)
   Genes: I6J27_08755 or I6J27_05240

20. Fatty acid  CoA ligase  hexadecanoate (FACOAL160), EC 6.2.1.3
   ATP + CoA + Hexadecanoate (n-C16:0) => AMP + Palmitoyl-CoA (n-C16:0CoA) + Diphosphate  (default)
   Genes: I6J27_01040